Relations of Homo sapiens ACAN in Comparative Toxicogenomics Database, through Pathway Commons
Pathway Commons computed the links between genes from records about chemicals. Many just mean that two genes share a chemical or a treatment in the cited papers.

ACAN has its expression controlled by BMP2; IL1B [PMID 26526931]; INS [PMID 28628672]; TGFB3 [PMID 26526931]; TNF.
ACAN is affected by 2,3,7,8-tetrachlorodibenzodioxine [PMID 31887333]; 3-isobutyl-1-methyl-7H-xanthine [PMID 28628672]; 4,4'-sulfonyldiphenol [PMID 28628672, 31601247]; Chitosamine [PMID 12801482, 16300972, 16872674, 17337215, 18321735, 19909832]; Dasatinib [PMID 20579391]; Dulaglutide [PMID 32004530]; Glucosamine [PMID 12801482, 16300972, 16872674, 17337215, 18321735, 19909832]; L-ascorbic acid [PMID 26526931]; N(alpha)-methyl-L-tryptophan [PMID 31054353]; Resveratrol [PMID 23557933, 26526931]; T-2 toxin [PMID 16624732, 18196609, 22800716, 31863870]; aflatoxin B1 [PMID 27153756]; alginic acid [PMID 16371897]; all-trans-retinoic acid [PMID 15498508, 16410076, 22498432]; benzo[a]pyrene [PMID 27901495]; berberine [PMID 26478571]; bisphenol A [PMID 28628672, 31601247]; bisphenol F [PMID 28628672]; butanal [PMID 26079696]; deoxynivalenol [PMID 31863870]; dexamethasone [PMID 17502159, 21351055, 25047013, 26526931, 27608943, 28628672 and 2 more]; disodium selenite [PMID 18175754]; ethylparaben [PMID 37690743]; formaldehyde [PMID 17938736]; gold molecular entity [PMID 34973136].
ACAN is affected by indometacin [PMID 28628672]; irigenin [PMID 34600870]; melatonin [PMID 20738756]; progesterone [PMID 20673848]; sodium arsenite [PMID 28206643, 29301061]; tamibarotene [PMID 15498508]; triclosan [PMID 30510588].